Drug: Celecoxib (JP19/USP/INN)
KEGG drug D00567
Also called: Celebrex (TN); Onsenal (TN)

[Properties]
Formula: C17H14F3N3O2S
Exact mass: 381.0759
Mol weight: 381.37

[Efficacy]
Analgesic, Anti-inflammatory, COX-2 inhibitor

[Diseases]
Rheumatoid arthritis
Juvenile rheumatoid arthritis
Ankylosing spondylitis

[Targets]
PTGS2 (COX2)

[Pathways of the targets]
Arachidonic acid metabolism (hsa00590)

[Metabolism]
Enzyme: CYP2C9

[Interactions]
CYP inhibition: CYP2D6

[Class]
Anti-inflammatory
DG01504  Nonsteroidal anti-inflammatory drug (NSAID)
DG01922  Selective COX2 inhibitor
DG01907  Anti-inflammatory drug, coxibs
Metabolizing enzyme substrate
DG01642  CYP2C9 substrate
Metabolizing enzyme inhibitor
DG01645  CYP2D6 inhibitor

[Products]
CELECOXIB (A-S Medication Solutions), CELECOXIB (A-S Medication Solutions), CELECOXIB (A-S Medication Solutions), CELECOXIB (A-S Medication Solutions), CELECOXIB (A-S Medication Solutions), CELECOXIB (A-S Medication Solutions), CELECOXIB (A-S Medication Solutions), CELECOXIB (A-S Medication Solutions), CELECOXIB (Actavis Pharma), CELECOXIB (Advanced Rx Pharmacy of Tennessee), CELECOXIB (Advanced Rx Pharmacy of Tennessee), CELECOXIB (Advanced Rx Pharmacy of Tennessee), CELECOXIB (Advanced Rx Pharmacy of Tennessee), CELECOXIB (Advanced Rx Pharmacy of Tennessee), CELECOXIB (Advanced Rx Pharmacy of Tennessee), CELECOXIB (Advanced Rx Pharmacy of Tennessee), CELECOXIB (Advanced Rx of Tennessee), CELECOXIB (Advanced Rx of Tennessee), CELECOXIB (Advanced Rx of Tennessee), CELECOXIB (Advanced Rx of Tennessee), CELECOXIB (AiPing Pharmaceutical), CELECOXIB (Alembic Pharmaceuticals Limited), CELECOXIB (Alembic Pharmaceuticals), CELECOXIB (American Health Packaging), CELECOXIB (Aphena Pharma Solutions - Tennessee), CELECOXIB (Apotex Corp.), CELECOXIB (Asclemed USA), CELECOXIB (Asclemed USA), CELECOXIB (Asclemed USA), CELECOXIB (Asclemed USA), CELECOXIB (Aurobindo Pharma Limited), CELECOXIB (AvPAK), CELECOXIB (Avet Pharmaceuticals), CELECOXIB (Bryant Ranch Prepack), CELECOXIB (Bryant Ranch Prepack), CELECOXIB (Bryant Ranch Prepack), CELECOXIB (Bryant Ranch Prepack), CELECOXIB (Bryant Ranch Prepack), CELECOXIB (Bryant Ranch Prepack), CELECOXIB (Bryant Ranch Prepack), CELECOXIB (Bryant Ranch Prepack), CELECOXIB (Bryant Ranch Prepack), CELECOXIB (Bryant Ranch Prepack), CELECOXIB (Bryant Ranch Prepack), CELECOXIB (Bryant Ranch Prepack), CELECOXIB (Bryant Ranch Prepack), CELECOXIB (Bryant Ranch Prepack), CELECOXIB (Cadila Pharmaceuticals Limited), CELECOXIB (Cardinal Health 107), CELECOXIB (Chartwell RX), CELECOXIB (Cipla USA), CELECOXIB (Cranbury Pharmaceuticals), CELECOXIB (Direct Rx), CELECOXIB (DirectRx), CELECOXIB (Direct_Rx), CELECOXIB (EPIC PHARMA), CELECOXIB (Lupin Pharmaceuticals), CELECOXIB (Macleods Pharmaceuticals Limited), CELECOXIB (Major Pharmaceuticals), CELECOXIB (Major Pharmaceuticals), CELECOXIB (Medsource Pharmaceuticals), CELECOXIB (Micro Labs Limited), CELECOXIB (Modavar Pharmaceuticals LLC), CELECOXIB (Mullan Pharmaceutical), CELECOXIB (NCS HealthCare of KY), CELECOXIB (NIVAGEN PHARMACEUTICALS), CELECOXIB (NorthStar RxLLC), CELECOXIB (Northwind Health Company), CELECOXIB (Northwind Health Company), CELECOXIB (Northwind Health Company), CELECOXIB (Northwind Health Company), CELECOXIB (Northwind Health Company), CELECOXIB (Northwind Health Company), CELECOXIB (NuCare Pharmaceuticals), CELECOXIB (NuCare Pharmaceuticals), CELECOXIB (NuCare Pharmaceuticals), CELECOXIB (PD-Rx Pharmaceuticals), CELECOXIB (PD-Rx Pharmaceuticals), CELECOXIB (PD-Rx Pharmaceuticals), CELECOXIB (PD-Rx Pharmaceuticals), CELECOXIB (PHOENIX RX LLC), CELECOXIB (PHOENIX RX LLC), CELECOXIB (Preferred Pharmaceutical), CELECOXIB (Preferred Pharmaceuticals), CELECOXIB (Preferred Pharmaceuticals), CELECOXIB (Preferred Pharmaceuticals), CELECOXIB (Preferred Pharmaceuticals), CELECOXIB (Preferred Pharmaceuticals), CELECOXIB (Proficient Rx LP), CELECOXIB (Proficient Rx LP), CELECOXIB (Proficient Rx LP), CELECOXIB (Proficient Rx LP), CELECOXIB (Proficient Rx LP), CELECOXIB (Proficient Rx LP), CELECOXIB (Proficient Rx LP), CELECOXIB (Proficient Rx LP), CELECOXIB (Proficient Rx LP), CELECOXIB (Proficient Rx LP), CELECOXIB (Qingdao BAHEAL Pharmaceutical), CELECOXIB (Quality Care Products LLC), CELECOXIB (Quality Care Products), CELECOXIB (Quallent Pharmaceuticals Health LLC), CELECOXIB (REMEDYREPACK), CELECOXIB (REMEDYREPACK), CELECOXIB (REMEDYREPACK), CELECOXIB (REMEDYREPACK), CELECOXIB (REMEDYREPACK), CELECOXIB (REMEDYREPACK), CELECOXIB (REMEDYREPACK), CELECOXIB (REMEDYREPACK), CELECOXIB (Radha Pharmaceuticals), CELECOXIB (RedPharm Drug), CELECOXIB (RedPharm Drug), CELECOXIB (Redpharm Drug), CELECOXIB (ST. MARY'S MEDICAL PARK PHARMACY), CELECOXIB (ST. MARY'S MEDICAL PARK PHARMACY), CELECOXIB (ST. MARY'S MEDICAL PARK PHARMACY), CELECOXIB (ScieGen Pharmaceuticals), CELECOXIB (Sportpharm LLC), CELECOXIB (Sportpharm LLC), CELECOXIB (St Mary's Medical Park Pharmacy), CELECOXIB (Tianjin Tianyao Pharmaceuticals), CELECOXIB (Torrent Pharmaceuticals Limited), CELECOXIB (Umedica Laboratories USA), CELECOXIB (Unichem Pharmaceuticals (USA)), CELECOXIB (Westminster Pharmaceuticals), CELECOXIB (Yiling Pharmaceutical), CELECOXIB 200 MG (Proficient Rx LP)

[Classification]
Anatomical Therapeutic Chemical (ATC) classification > L ANTINEOPLASTIC AND IMMUNOMODULATING AGENTS > L01 ANTINEOPLASTIC AGENTS > L01X OTHER ANTINEOPLASTIC AGENTS > L01XX Other antineoplastic agents > L01XX33 Celecoxib
Anatomical Therapeutic Chemical (ATC) classification > M MUSCULO-SKELETAL SYSTEM > M01 ANTIINFLAMMATORY AND ANTIRHEUMATIC PRODUCTS > M01A ANTIINFLAMMATORY AND ANTIRHEUMATIC PRODUCTS, NON-STEROIDS > M01AH Coxibs > M01AH01 Celecoxib
USP drug classification > Analgesics > Nonsteroidal Anti-inflammatory Drugs > Celecoxib
Therapeutic category of drugs in Japan > 1  Agents affecting nervous system and sensory organs > 11  Agents affecting central nervous system > 114  Antipyretics and analgesics, anti-inflammatory agents > 1149  Others
Drug groups > Anti-inflammatory > DG01504  Nonsteroidal anti-inflammatory drug (NSAID) > DG01922  Selective COX2 inhibitor > DG01907  Anti-inflammatory drug, coxibs
Drug groups > Metabolizing enzyme substrate > DG01642  CYP2C9 substrate
Drug groups > Metabolizing enzyme inhibitor > DG01645  CYP2D6 inhibitor
Drug classes > Anti-inflammatory > DG01504  Nonsteroidal anti-inflammatory drug (NSAID)
Target-based classification of drugs > Enzymes > Oxidoreductases (EC1) > Prostaglandin synthase > PTGS2 (COX2)
Drugs listed in the Japanese Pharmacopoeia > Chemicals
New drug approvals in Japan [br08318.html] > Drugs with new active ingredients
Drug metabolizing enzymes and transporters [br08309.html] > Drug metabolizing enzymes
Pharmacogenomic biomarkers [br08341.html] > Polymorphisms and mutations affecting drug response

[Comment]
Same as: C07589
Therapeutic category: 1149
ATC code: L01XX33 M01AH01
Product: D00567<JP/US>

[Cross-references]
CAS: 169590-42-5
PubChem: 7847633
ChEBI: 41423
PDB-CCD: CEL[PDBj]
LigandBox: D00567
